SynGO synapse annotation of Atp6v0a4
Organism: Rattus norvegicus
Type: Gene Ontology causal activity model
Rationale: This annotation is part of a systematic annotation of all synaptic vesicle V-ATPases. Rationale: The luminal V-ATPase is known to be present in the membrane of synaptic vesicles where it drives the import of neurotransmitter molecules via a range of antiporter protein complexes (PMID:28383767). The mammalian V-ATPases consists of a peripheral V1 domain and an integral V0 domain (PMID: 16524922). Biochemical fractionation and mass spectrometry (PMID: 23622064) identifies ATP6V0A4 in the purified SV fractions from rat brain indicating its localization in the synaptic vesicle. - Based on the known transmembrane topology of the protein, the "integral component of ... membrane" term was chosen.. Experimental description: Synaptosomes from rat brain were isolated as described in (Fischer von Mollard et al., 1991) and then were subjected to limited proteolysis to dissociate pre- and postsynaptic membranes (Fig1A). Presynaptic components including both active zone and synaptic vesicle proteins remained intact after limited proteolysis whereas cell adhesion molecules and plasma membrane resident neurotransmitter receptors were cleaved (Figure 1B). Protease-treated synaptosomes were lysed by osmotic shock to release their cytoplasmic constituents, including nondocked synaptic vesicles. The sample was then fractionated on a 0.4-1.4 M continuous sucrose gradient (Figure 3A). Purification of docked synaptic vesicles was carried out immunoisolation using nonporous microbeads covalently coated with antibodies against the synaptic vesicle protein synaptophysin (Fig 3B). These isolated docked synaptic vesicles were then subjected to tandem mass spectrometry combined with quantitative proteomics.
Gene products: Atp6v0a4

Annotated activities:
1. activity of Atp6v0a4 [cell fractionation, immunodetection assay, mass spectrometry, qualitative western immunoblotting: PMID 23622064]
   occurs in: synaptic vesicle membrane [PMID 23622064]